MetaCyc pathway: lycopadiene biosynthesis

7 reactions in ModelSEED biochemistry, ordered through shared intermediates.

1. rxn01489 | Geranylgeranyl-diphosphate:geranylgeranyl-diphosphate geranylgeranyltransferase | 2 Geranylgeranyl diphosphate => PPi + Prephytoene diphosphate | EC 2.5.1.32, 2.5.1.99
2. rxn41715 | unnamed reaction | NADPH + H+ + Prephytoene diphosphate => NADP + PPi + lycopaoctaene
3. rxn46290 | unnamed reaction | 2 Donor-H2 + lycopaoctaene <=> 2 Acceptor + (2E6E,10E,14E,18E,22E)-lycopahexaene
4. rxn41054 | unnamed reaction | Donor-H2 + (2E6E,10E,14E,18E,22E)-lycopahexaene <=> Acceptor + (2E,6E,10E,14E,18E)-lycopapentaene
5. rxn47379 | unnamed reaction | Donor-H2 + (2E,6E,10E,14E,18E)-lycopapentaene <=> Acceptor + (2E,10E,14E,18E)-lycopatetraene
6. rxn44826 | unnamed reaction | Donor-H2 + (2E,10E,14E,18E)-lycopatetraene <=> Acceptor + (2E,14E,18E)-lycopatriene
7. rxn42606 | unnamed reaction | Donor-H2 + (2E,14E,18E)-lycopatriene <=> Acceptor + (6R,10R,14E,18E,23R,27R)-2,6,10-octamethyldotriaconta-14,18-diene

Classes: Olefin Biosynthesis; Tetraterpenoid Biosynthesis; Carbohydrate Biosynthesis; Terpenoid Biosynthesis; Secondary Metabolite Biosynthesis